Regulon: BirA regulon
Species: Thermus thermophilus HB27
Database: RegPrecise 3
Biological process: Biotin biosynthesis
Effector: Biotin
Regulator family: BirA
Regulator locus tag: TTC1761
Regulog: BirA - Deinococcus-Thermus
Regulator type: Transcription factor
Regulation mode: repressor
Size: 2 genes in 2 operons
Method: comparative genomics reconstruction; positions are relative to the first gene's start codon

Regulated operons:
Operon bioY
  Site: ACGTCAACC-(15)-GGTTGACGA at -97 (score 9.4)
  bioY (TTC0548): Substrate-specific component BioY of biotin ECF transporter
Operon bioB
  Site: TCGTAAACT-(15)-GGTTTACGA at -35 (score 9.2)
  bioB (TTC0242): Biotin synthase (EC 2.8.1.6)
